Pathway figure: Genome-Wide Profiling Identified a Set of miRNAs that Are Differentially Expressed in Glioblastoma Stem Cells and Normal Neural Stem Cells
Paper: Genome-Wide Profiling Identified a Set of miRNAs that Are Differentially Expressed in Glioblastoma Stem Cells and Normal Neural Stem Cells. Ming-Fei Lang, et al. PLoS One. 2012;7(4):e36248. PMC3340364, F6
Candidate Homo sapiens genes, from OCR of the figure and alias matching: ATR, CASP9, CASP3, MIR492
Candidate Mus musculus genes, from OCR of the figure and alias matching: Atr, Casp9, Casp3, ras

Caption: Common miRNA targets were subjected to DAVID functional annotation with KEGG pathway analysis. A. The up-regulated miRNAs in glioblastoma stem cells were predicted to target the p53 pathway. The p53-centered pathway has been shown to regulate cell cycle, apoptosis, angiogenesis, metastasis, and genome stability. B. The down-regulated miRNAs were predicted to target components of the IGF pathway. Various components of the IGF signaling pathways were targeted by down-regulated miRNAs. The IGF pathway has been shown to enhance cell growth, survival, and migration.
